NNC 711
organism not stated, Comparative Toxicogenomics Database, MeSH C078793

NNC 711 results in decreased activity of protein:
- SLC6A1 (PMID 14598306)
